Pathway figure: Rabies Virus Exploits Cytoskeleton Network to Cause Early Disease Progression and Cellular Dysfunction
Paper: Rabies Virus Exploits Cytoskeleton Network to Cause Early Disease Progression and Cellular Dysfunction. Xilin Liu, et al. Front Vet Sci. 2022;9:889873. PMC9172992, F3

Caption: The clathrin-mediated endocytosis and the transport (anterograde and retrograde) pathway of RABV within the nerve cell showing motor proteins, entry and exist paths of the RABV with the help of the cytoskeleton network.
